# Embryo Disintegration
Organism: Homo sapiens
Source: DisGeNet, disease

Members (7):
- GPX4, GRK2, LCMT1, LIF, PARG, SLC31A1, UBE2N